KBTBD6: innate immunity interactions
Curated in InnateDB. Organism: Homo sapiens.

- KBTBD6 interacts with CUL3 (physical association). affinity chromatography technology, PMID 21145461; affinity chromatography technology, PMID 19295130; anti tag coimmunoprecipitation, epithelial cell, embryonic kidney cell line, PMID 21145461
- KBTBD6 interacts with NEDD8 (physical association). affinity chromatography technology, PMID 21145461; affinity chromatography technology, PMID 18247557; anti tag coimmunoprecipitation, epithelial cell, embryonic kidney cell line, PMID 21145461
- ZFP41 interacts with KBTBD6 (physical association). anti tag coimmunoprecipitation, epithelial cell, embryonic kidney cell line, PMID 26186194
- ZNF187 interacts with KBTBD6 (physical association). anti tag coimmunoprecipitation, epithelial cell, embryonic kidney cell line, PMID 26186194
- ZNF562 interacts with KBTBD6 (physical association). anti tag coimmunoprecipitation, epithelial cell, embryonic kidney cell line, PMID 26186194